# Ackr3
Organism: Mus musculus
Protein name: Atypical chemokine receptor 3

Ligands in cell-cell communication lists:
1. Cxcl12 (Stromal cell-derived factor 1): listed by Baccin 2020, Cain 2020, CellChatDB v2, CellTalkDB, ConnectomeDB2025, Ding 2016, LIANA mouse consensus, NicheNet v1, OmniPath ligrecextra, Skelly 2018; CXCL signalling; secreted signaling; KEGG: mmu04060; stimulation; Chemokine; secreted ligand; curators' verdict: incorrect; PMID 16940167, 22689506, 17804806, 16107333, 20956518, 24218476, 23396314, 35857509, 22633458, 20161793
2. Cxcl11 (C-X-C motif chemokine 11): listed by Baccin 2020, CellChatDB v2, ConnectomeDB2025, NicheNet v1, Skelly 2018; CXCL signalling; secreted signaling; KEGG: mmu04060; other ligand; curators' verdict: not expressed; PMID 16940167
3. Mif (Macrophage migration inhibitory factor): listed by CellChatDB v2, CellTalkDB, ConnectomeDB2025, LIANA mouse consensus; MIF signalling; secreted signaling; inferred from the human pair; PMID 26175090, 30682543, 26139098
4. Pdyn (Proenkephalin-B): listed by ConnectomeDB2025, NicheNet v1; inferred from the human pair; predicted; PMID 32561830
5. Tff3 (Trefoil factor 3): listed by ConnectomeDB2025, LIANA mouse consensus; inferred from the human pair; PMID 26780310
6. Adm (Pro-adrenomedullin): listed by LIANA mouse consensus
7. Agt (Angiotensinogen): listed by NicheNet v1; predicted
8. Anxa1 (Annexin A1): listed by NicheNet v1; predicted
9. Apln (Apelin): listed by NicheNet v1; predicted
10. App (Amyloid-beta precursor protein): listed by NicheNet v1; predicted
11. C3 (Complement C3): listed by NicheNet v1; predicted
12. Ccl19 (C-C motif chemokine 19): listed by NicheNet v1; predicted
13. Ccl20 (C-C motif chemokine 20): listed by NicheNet v1; predicted
14. Ccl21a (C-C motif chemokine 21a): listed by NicheNet v1; predicted
15. Ccl25 (C-C motif chemokine 25): listed by NicheNet v1; predicted
16. Ccl28 (C-C motif chemokine 28): listed by NicheNet v1; predicted
17. Ccl5 (C-C motif chemokine 5): listed by NicheNet v1; predicted
18. Cort (Cortistatin): listed by NicheNet v1; predicted
19. Cxcl1 (Growth-regulated alpha protein): listed by NicheNet v1; predicted
20. Cxcl10 (C-X-C motif chemokine 10): listed by NicheNet v1; predicted
21. Cxcl13 (C-X-C motif chemokine 13): listed by NicheNet v1; predicted
22. Cxcl16 (C-X-C motif chemokine 16): listed by NicheNet v1; predicted
23. Cxcl2 (C-X-C motif chemokine 2): listed by NicheNet v1; predicted
24. Cxcl5 (C-X-C motif chemokine 5): listed by NicheNet v1; predicted
25. Cxcl9 (C-X-C motif chemokine 9): listed by NicheNet v1; predicted
26. Gal (Galanin peptides): listed by NicheNet v1; predicted
27. Gm13306: listed by NicheNet v1; predicted
28. Hc: listed by NicheNet v1; predicted
29. Hebp1 (Heme-binding protein 1): listed by NicheNet v1; predicted
30. Insl5 (Insulin-like peptide INSL5): listed by NicheNet v1; predicted
31. Kng1 (Kininogen-1): listed by NicheNet v1; predicted
32. Nms (Neuromedin-S): listed by NicheNet v1; predicted
33. Nmu (Neuromedin-U): listed by NicheNet v1; predicted
34. Npb (Neuropeptide B): listed by NicheNet v1; predicted
35. Npw: listed by NicheNet v1; predicted
36. Npy (Pro-neuropeptide Y): listed by NicheNet v1; predicted
37. Pecam1 (Platelet endothelial cell adhesion molecule): listed by NicheNet v1; predicted
38. Penk (Proenkephalin-A): listed by NicheNet v1; predicted
39. Pf4 (Platelet factor 4): listed by NicheNet v1; predicted
40. Pmch (Pro-MCH): listed by NicheNet v1; predicted
41. Pnoc (Prepronociceptin): listed by NicheNet v1; predicted
42. Pomc (Pro-opiomelanocortin): listed by NicheNet v1; predicted
43. Ppbp: listed by NicheNet v1; predicted
44. Ppy (Pancreatic polypeptide prohormone): listed by NicheNet v1; predicted
45. Pyy (Peptide YY): listed by NicheNet v1; predicted
46. Rln3 (Relaxin-3): listed by NicheNet v1; predicted
47. Saa1 (Serum amyloid A-1 protein): listed by NicheNet v1; predicted
48. Sst (Somatostatin): listed by NicheNet v1; predicted